MNXR136396: tetra-mycolyl-hexaarabinose-synthesis

Reaction: Tetramycolyl hexaarabinoside (tdm1 + tdm2 +tre) (Mtb) + 2 H2O = alpha,alpha-trehalose + Trehalose dimycolate (alpha mycolate + methoxymycolate)
Not balanced or not checked.
Compounds:
- Tetramycolyl hexaarabinoside (tdm1 + tdm2 +tre) (Mtb) (MNXM13010; biggM:tmha1)
- H2O (WATER; mnx:WATER), H2O, charge 0, SMILES [H]O[H]
- alpha,alpha-trehalose (MNXM1364185; chebi:16551), C12H22O11, charge 0, SMILES OC[C@H]1O[C@H](O[C@H]2O[C@H](CO)[C@@H](O)[C@H](O)[C@H]2O)[C@H](O)[C@@H](O)[C@@H]1O
- Trehalose dimycolate (alpha mycolate + methoxymycolate) (MNXM3107; biggM:tdm4)

The same reaction in each source database:
- ModelSEED rxn10765 (tetra-mycolyl-hexaarabinose-synthesis; TMHAS1; trehalose dimycolate synthesis): TRHL + trehalose dimycolate (alpha mycolate+methoxymycolate) = 2 H2O + tetramycolyl hexaarabinoside (tdm1+tdm2+tre) (Mtb)
